# EIF2AK2 (eukaryotic translation initiation factor 2 alpha kinase 2)

Organism: Homo sapiens
Source: Phospho.ELM

Substrates and sites (2):
- EIF2AK2 (eukaryotic translation initiation factor 2 alpha kinase 2): S83 EILNKEKKAVSPLLLTTTNSS; T88 EKKAVSPLLLTTTNSSEGLSM; T89 KKAVSPLLLTTTNSSEGLSMG; T90 KAVSPLLLTTTNSSEGLSMGN; S242 LRNNQRKAKRSLAPRFDLPDM; T255 PRFDLPDMKETKYTVDKRFGM; T258 DLPDMKETKYTVDKRFGMDFK; T446 VTSLKNDGKRTRSKGTLRYMS; T451 NDGKRTRSKGTLRYMSPEQIS; PMID 11152499, 9528799, 8887659, 11337501
- EIF2S1 (eukaryotic translation initiation factor 2 subunit alpha): S49 YNNIEGMILLSELSRRRIRSI; S52 IEGMILLSELSRRRIRSINKL; PMID 16288713, 16179259, 11432733
